Organism: Arabidopsis thaliana
Source: PlantGSEA

Genes (23):
NCED6, HTA11, ATK4, AT4G28840, PHE1, HDG3, AT1G09500, FIS2, SUC5, AT1G17130, IPT8, MIRO3, PUR5, AGL38, AT3G23060, HSL2, EIF3G1, MEA, FWA, MYB101, CMT3, AT3G61300, AT1G19320

Upregulated array results by qPCR and marker distribution (Table 1 PubmedID:18923020)

Gene set: DAY_QPCR_UP
During the early stages of seed development, Arabidopsis (Arabidopsis thaliana) endosperm is syncytial and proliferates rapidly through repeated rounds of mitosis without cytokinesis. This stage of endosperm development is important in determining final seed size and is a model for studying aspects of cellular and molecular biology, such as the cell cycle and genomic imprinting. However, the small size of the Arabidopsis seed makes high-throughput molecular analysis of the early endosperm technically difficult. Laser capture microdissection enabled high-resolution transcript analysis of the syncytial stage of Arabidopsis endosperm development at 4 d after pollination. Analysis of Gene Ontology representation revealed a developmental program dominated by the expression of genes associated with cell cycle, DNA processing, chromatin assembly, protein synthesis, cytoskeleton- and microtubule-related processes, and cell/organelle biogenesis and organization. Analysis of core cell cycle genes implicates particular gene family members as playing important roles in controlling syncytial cell division. Hormone marker analysis indicates predominance for cytokinin signaling during early endosperm development. Comparisons with publicly available microarray Data revealed that approximately 800 putative early seed-specific genes were preferentially expressed in the endosperm. Early seed expression was confirmed for 71 genes using quantitative reverse transcription-polymerase chain reaction, with 27 transcription factors being confirmed as early seed specific. Promoter-reporter lines confirmed endosperm-preferred expression at 4 d after pollination for five transcription factors, which valiDates the approach and suggests important roles for these genes during early endosperm development. In summary, the Data generated provide a useful resource providing novel insight into early seed development and identify new target genes for further characterization
Authors: Liming Lai and Xijin Ge
Collection: Literature
